Organism: Escherichia coli (strain K12 / MC4100 / BW2952)

Sub-pathway: D-glyceraldehyde 3-phosphate and acetaldehyde from 2-deoxy-alpha-D-ribose 1-phosphate
Step 1 of 2: Phosphopentomutase, gene deoB (BWG_4075), UniProt C4ZT65, EC 5.4.2.7
  2-deoxy-alpha-D-ribose 1-phosphate = 2-deoxy-D-ribose 5-phosphate [RHEA:27658]
  alpha-D-ribose 1-phosphate = D-ribose 5-phosphate [RHEA:18793]
  Cofactors: Mn(2+)
  Location: Cytoplasm
  Function: Isomerase that catalyzes the conversion of deoxy-ribose 1-phosphate (dRib-1-P) and ribose 1-phosphate (Rib-1-P) to deoxy-ribose 5-phosphate (dRib-5-P) and ribose 5-phosphate (Rib-5-P), respectively.
  Evidence for the pathway: by sequence model
Step 2 of 2: Deoxyribose-phosphate aldolase, gene deoC (BWG_4073), UniProt C4ZT63, EC 4.1.2.4
  2-deoxy-D-ribose 5-phosphate = D-glyceraldehyde 3-phosphate + acetaldehyde [RHEA:12821]
  Location: Cytoplasm
  Function: Catalyzes a reversible aldol reaction between acetaldehyde and D-glyceraldehyde 3-phosphate to generate 2-deoxy-D-ribose 5-phosphate.
  Evidence for the pathway: by sequence model

Pathway: 2-deoxy-D-ribose 1-phosphate degradation (carbohydrate degradation) in Escherichia coli (strain K12 / MC4100 / BW2952).
